Network: HIF-1 signaling pathway
KEGG network element N00079, Homo sapiens
Type: Reference

Definition:
HIF1A == ARNT => (SLC2A1,VEGFA,TGFB,PDGFB,TGFA)

Steps:
1) HIF1A forms a complex with ARNT.
2) ARNT induces expression of (SLC2A1,VEGFA,TGFB,PDGFB,TGFA) (SLC2A1, VEGFA, TGFB1, TGFB2, TGFB3, PDGFB, TGFA).

Genes:
  HIF1A; hypoxia inducible factor 1 alpha subunit (GeneID 3091)
  ARNT; aryl hydrocarbon receptor nuclear translocator (GeneID 405)
  SLC2A1; solute carrier family 2 member 1 (GeneID 6513)
  VEGFA; vascular endothelial growth factor A (GeneID 7422)
  TGFB1; transforming growth factor beta 1 (GeneID 7040)
  TGFB2; transforming growth factor beta 2 (GeneID 7042)
  TGFB3; transforming growth factor beta 3 (GeneID 7043)
  PDGFB; platelet derived growth factor subunit B (GeneID 5155)
  TGFA; transforming growth factor alpha (GeneID 7039)

Network maps:
  Renal cell carcinoma (nt06264)
  HIF-1 signaling (cancer) (nt06225)

Pathways:
  HIF-1 signaling pathway (hsa04066)

References:
  Greer SN et al. The updated biology of hypoxia-inducible factor. EMBO J 31:2448-60 (2012) doi:10.1038/emboj.2012.125
  Semenza GL. Regulation of oxygen homeostasis by hypoxia-inducible factor 1. Physiology (Bethesda) 24:97-106 (2009) doi:10.1152/physiol.00045.2008
  Lee JW et al. Hypoxia-inducible factor (HIF-1)alpha: its protein stability and biological functions. Exp Mol Med 36:1-12 (2004) doi:10.1038/emm.2004.1
